oleoylethanolamide
Sparus aurata, Comparative Toxicogenomics Database, MeSH C488250

Effects on cell and tissue processes:
- [bisphenol A affects endocannabinoid signaling pathway] which results in decreased abundance of oleoylethanolamide, in Testis (PMID 31658598)
